penicillin-binding protein 3
KEGG ortholog K21467
Symbol: pbpC

Functional classification
- KEGG Orthology (KO) > Brite Hierarchies > Protein families: metabolism > Peptidoglycan biosynthesis and degradation proteins
- Peptidoglycan biosynthesis and degradation proteins > Peptidoglycan biosynthesis and degradation > DD-Transpeptidase (Class B PBP)

Genes in model organisms
- Bacillus subtilis subsp. subtilis 168: pbpC

Cross-references
- COG: COG0768
- GO: 0008658

References
- Murray T et al. Identification and characterization of pbpC, the gene encoding Bacillus subtilis penicillin-binding protein 3. J Bacteriol 178:6001-5 (1996) PMID:8830698
